Causal activity model. Organism: Homo sapiens.

1. protein O-acetylglucosaminyltransferase activity, enabled by OGT [direct assay: PMID 34074792]
   input: CAPRIN1 [PMID 34074792]
   part of: positive regulation of translation [PMID 34074792]
   directly negatively regulates (-) step 4 (CAPRIN1 molecular condensate scaffold activity) [direct assay: PMID 34074792]

2. mRNA binding, enabled by CAPRIN1 [direct assay: PMID 34074792]
   part of: negative regulation of translation [PMID 34074792]
   directly positively regulates (+) step 4 (CAPRIN1 molecular condensate scaffold activity) [direct assay: PMID 34074792]

3. ATP binding, enabled by CAPRIN1 [direct assay: PMID 34074792]
   part of: negative regulation of translation [PMID 34074792]
   directly positively regulates (+) step 4 (CAPRIN1 molecular condensate scaffold activity) [direct assay: PMID 34074792]

4. molecular condensate scaffold activity, enabled by CAPRIN1 [direct assay: PMID 34074792]
   occurs in: cytoplasm [PMID 34074792]
   part of: membraneless organelle assembly (part of negative regulation of translation) [PMID 34074792]

Gene products: CAPRIN1, OGT

Model: Regulation of CAPRIN1-mediated liquid-liquid phase separation by moderate level of ATP, glycosylation by OGT and mRNA-binding (Human)